microRNA: hsa-miR-328-3p
Species: Homo sapiens
Database: miRTarBase
Content: experimentally tested microRNA to target interactions; genes are those of the organism named

Repressed targets with strong evidence (11):
- CPT1A (carnitine palmitoyltransferase 1A): Immunofluorescence, Immunohistochemistry (IHC), Luciferase reporter assay, qRT-PCR, Western blotting (site AAAUCCCACCUUUAUGGGCCAAA); PMID 34045663
- PLCE1 (phospholipase C epsilon 1): , Luciferase reporter assay, qRT-PCR, Western blot; PMID 26773497
- SFRP1 (secreted frizzled related protein 1): Immunohistochemistry, Luciferase reporter assay, Western blot; PMID 24305703
- ABCG2 (ATP binding cassette subfamily G member 2 (JR blood group)): Luciferase reporter assay, qRT-PCR, Western blot, Reporter assay;Western blot;qRT-PCR;Other (site GAGGGUUUGGAACUGUGGGUAGAGUAGAGGGCCAG); Immunoblot, Luciferase reporter assay, qRT-PCR; Luciferase reporter assay, qRT-PCR, Western blot (site CUGUGGGUAGAGUAGAGGGCCAG); Luciferase reporter assay, qRT-PCR, Western blot, Immunoblot, Other, Reporter assay;Western blot;qRT-PCR;Other; PMID 19270061, 21219875, 22453125, 20026422, 31701195
- MMP16 (matrix metallopeptidase 16): Luciferase reporter assay, qRT-PCR, Western blot (site UUUCCAACAACCAAGGGGCCAAA, GAGAUUAUGUACGCAAGGGCCAA); PMID 22453125
- PTPRJ (protein tyrosine phosphatase receptor type J): qRT-PCR, Western blot (site UAUGGGUUUGGGUGUCAAUGAAAGGGCCAA, UAUGGGUUUGGGUGUCAAUGAAAAAACAAA); PMID 22564856
- KCNH2 (potassium voltage-gated channel subfamily H member 2): Luciferase reporter assay, Western blot; PMID 25824027
- NRBP1 (nuclear receptor binding protein 1): Luciferase reporter assay, Western blotting, qRT-PCR (site aguGGUGGCCCUGGGGGCCAu); PMID 33016781
- BACE1 (beta-secretase 1): Luciferase reporter assay; Luciferase reporter assay, Other; PMID 18716028, 18986979
- H2AX (H2A.X variant histone): Reporter assay;Western blot;qRT-PCR; PMID 19377482
- CD44 (CD44 molecule (IN blood group)): Luciferase reporter assay, Reporter assay;Other (site AGGAAGAGCUGAGAAUGGUAAG, CAUGGAAGACCAAGGAGGGCAG); Immunohistochemistry, Luciferase reporter assay, qRT-PCR, Western blot (site ttcccAGGGTTAATAGGGCCtg, ttcccAGGGTTAATTCCCGGtg); PMID 18560585, 24318997

Weak evidence from CLASH, PMID 23622248 (86):
- SPEN (spen family transcriptional repressor)
- FGF3 (fibroblast growth factor 3)
- MT-ND6 (mitochondrially encoded NADH dehydrogenase 6)
- IRAK1 (interleukin 1 receptor associated kinase 1)
- COPS6 (COP9 signalosome subunit 6)
- GMPPB (GDP-mannose pyrophosphorylase B)
- SLC7A1 (solute carrier family 7 member 1)
- ABT1 (activator of basal transcription 1)
- GDI2 (GDP dissociation inhibitor 2)
- OTUD5 (OTU deubiquitinase 5)
- MRFAP1 (Morf4 family associated protein 1)
- APP (amyloid beta precursor protein)
- RPL5 (ribosomal protein L5)
- H4C4 (H4 clustered histone 4)
- CBX6 (chromobox 6)
- AGO1 (argonaute RISC component 1)
- YWHAQ (tyrosine 3-monooxygenase/tryptophan 5-monooxygenase activation protein theta)
- CBX4 (chromobox 4)
- ADGRL1 (adhesion G protein-coupled receptor L1)
- H4C15 (H4 clustered histone 15)
- HMGB1 (high mobility group box 1)
- EZR (ezrin)
- TMEM33 (transmembrane protein 33)
- SMARCE1 (SWI/SNF related BAF chromatin remodeling complex subunit E1)
- BSG (basigin (Ok blood group))
- PKM (pyruvate kinase M1/2)
- VPS53 (VPS53 subunit of GARP complex)
- FKBP5 (FKBP prolyl isomerase 5)
- RPS9 (ribosomal protein S9)
- STT3A (STT3 oligosaccharyltransferase complex catalytic subunit A)
- DDX56 (DEAD-box helicase 56)
- KATNB1 (katanin regulatory subunit B1)
- NUP214 (nucleoporin 214)
- GCN1 (GCN1 activator of EIF2AK4)
- CEP164 (centrosomal protein 164)
- MAP4 (microtubule associated protein 4)
- ATRAID (all-trans retinoic acid induced differentiation factor)
- RRP12 (ribosomal RNA processing 12 homolog)
- VPS28 (VPS28 subunit of ESCRT-I)
- EWSR1 (EWS RNA binding protein 1)
- SNX12 (sorting nexin 12)
- POLR2I (RNA polymerase II subunit I)
- GMEB2 (glucocorticoid modulatory element binding protein 2)
- HIF1AN (hypoxia inducible factor 1 subunit alpha inhibitor)
- SMC1A (structural maintenance of chromosomes 1A)
- POM121 (POM121 transmembrane nucleoporin)
- HSPA1B (heat shock protein family A (Hsp70) member 1B)
- ADNP (activity dependent neuroprotector homeobox)
- UBE2O (ubiquitin conjugating enzyme E2 O)
- TCERG1 (transcription elongation regulator 1)
- RPL36A (ribosomal protein L36a)
- MKI67 (marker of proliferation Ki-67)
- DIAPH1 (diaphanous related formin 1)
- FKBP4 (FKBP prolyl isomerase 4)
- MED13L (mediator complex subunit 13L)
- PIKFYVE (phosphoinositide kinase, FYVE-type zinc finger containing)
- RCBTB1 (RCC1 and BTB domain containing protein 1)
- HSDL2 (hydroxysteroid dehydrogenase like 2)
- NDUFA1 (NADH:ubiquinone oxidoreductase subunit A1)
- RNASEH2B (ribonuclease H2 subunit B)
- SZRD1 (SUZ RNA binding domain containing 1)
- ARHGEF25 (Rho guanine nucleotide exchange factor 25)
- HNRNPL (heterogeneous nuclear ribonucleoprotein L)
- AEBP2 (AE binding protein 2)
- BAZ2A (bromodomain adjacent to zinc finger domain 2A)
- MTFP1 (mitochondrial fission process 1)
- SNAPIN (SNAP associated protein)
- SYNE3 (spectrin repeat containing nuclear envelope family member 3)
- RPS2 (ribosomal protein S2)
- CDC42EP1 (CDC42 effector protein 1)
- DCDC2 (doublecortin domain containing 2)
- SLC25A40 (solute carrier family 25 member 40)
- HNRNPF (heterogeneous nuclear ribonucleoprotein F)
- BTBD10 (BTB domain containing 10)
- COPS3 (COP9 signalosome subunit 3)
- TYW3 (tRNA-yW synthesizing protein 3 homolog)
- HNRNPK (heterogeneous nuclear ribonucleoprotein K)
- UBTF (upstream binding transcription factor)
- DNAJA3 (DnaJ heat shock protein family (Hsp40) member A3)
- RALGAPB (Ral GTPase activating protein non-catalytic subunit beta)
- SKA1 (spindle and kinetochore associated complex subunit 1)
- SERBP1 (SERPINE1 mRNA binding protein 1)
- SCD (stearoyl-CoA desaturase)
- SLC25A44 (solute carrier family 25 member 44)
- ALDH1B1 (aldehyde dehydrogenase 1 family member B1)
- BCOR (BCL6 corepressor)

Weak evidence from HITS-CLIP, PMID 19536157 (4):
SCAMP2 EHHADH NDUFV3 INKA2

Weak evidence from HITS-CLIP, PMID 23313552 (1):
ANGEL1

Weak evidence from HITS-CLIP, PMID 23824327 (7):
ETV3, LENG9, LPCAT3, POLR3G, RAD51, SLX4, SPINT3

Weak evidence from HITS-CLIP, PMID 27418678 (1):
ZC3H12D

Weak evidence from HITS-CLIP, PMID 28735896 (1):
TMEM132B

Weak evidence from PAR-CLIP, PMID 20371350 (3):
- ARL6IP1 (ARL6 interacting reticulophagy regulator 1)
- TOMM40 (translocase of outer mitochondrial membrane 40)
- VWA5A (von Willebrand factor A domain containing 5A)

Weak evidence from PAR-CLIP, PMID 21572407 (2):
GTPBP2, IVNS1ABP

Weak evidence from PAR-CLIP, PMID 22012620 (2):
- C6orf47 (chromosome 6 open reading frame 47)
- NSUN7 (NOP2/Sun RNA methyltransferase family member 7)

Weak evidence from PAR-CLIP, PMID 22291592 (1):
CLXN

Weak evidence from PAR-CLIP, PMID 23446348 (5):
MED18 BTG3 KCNK6 H2AC11 UNK

Weak evidence from PAR-CLIP, PMID 23592263 (5):
ARHGEF2, DYNLL1, ORMDL1, TMOD3, UGCG

Weak evidence from PAR-CLIP, PMID 26701625 (3):
- RAB43 (RAB43, member RAS oncogene family)
- TRIM67 (tripartite motif containing 67)
- ZBTB46 (zinc finger and BTB domain containing 46)

Weak evidence from PAR-CLIP, PMID 27292025 (2):
TAPBP, FAM193B
